Cyp4a12a (MGI:MGI:88612)
Organism: Mus musculus
Type: Gene Ontology causal activity model

Annotated activities:
- Cyp4a12a has alkane 1-monooxygenase activity; occurs in liver [PMID 15313227]